NRL
Type: protein
Organism: Homo sapiens
Identifier: P54845
Protein name: Neural retina-specific leucine zipper protein

Curated causal relations that act on it:
1. FIZ1 (Flt3-interacting zinc finger protein 1) up-regulates the activity of NRL by binding.
  Evidence (PMID 12566383; Bos taurus): Interaction of Fiz1 and NRL-leucine zipper was validated by GST pulldown assays and co-immunoprecipitation from bovine retinal nuclear extracts. Fiz1 suppressed NRL- but not CRX-mediated transactivation of rhodopsin promoter activity in transiently transfected CV1 cells.